Regulon: MSN2 regulon
Organism: Saccharomyces cerevisiae S288c
Source: YEASTRACT+ (part 3 of 3)
Targets: 3310 genes: 1975 with DNA binding evidence, 2290 with expression evidence, 955 with both
Sign: positive means that the factor raises the gene's expression
Systematic name: YMR037C
Product: stress-responsive transcriptional activator MSN2

PPA2, HER2, ATP11, RFA2, MRPS18, TOS6, GOR1, TOF1, MRPL17, BNI4, MRPL19, MRPL22, CUZ1, NAM9, MRP35, TOM70, POL1, SWS2, TIM23, ATP23, EGO4, MRPS12, MRX15, COQ2, MAN2,
IZH4, COQ3, MSH2, MSE1, IFM1, CSI2, PET127, HSP10, TOM6, CDC21, ECM3, PET123, DCS2, HEM15, GAC1, TUF1, MGE1, RDL2, YPK9, VTS1, KEL3, YPL245W, POC4, TBF1, HHO1,
MSY1, RPS9A, MET12, CIP1, MRPS16, RLF2, MRPL51, RPN7, ALE2, TOM5, GPH1, MRP2, GDB1, MRP21, MRPL16, COQ1, FUR4, TCM62, RFS1, POL30, MRPL8, COA3

Microarray analysis - wt vs TF mutant (indirect evidence; Lai 2005, PMID 15870279). Strain S288c. Condition: SSGal-TEA medium + anaerobiosis (0,08 generations). Genes negatively regulated (55):
PGI1, CHA1, SNM1, RBA50, IRC4, HEM14, MET6, VFA1, MDJ1, MET10, OLE1, YGL039W, BTN2, ZPR1, OYE2, MET30, DOT5, MET3, TAH11, MET5, MAE1, MET14, VPS1, BAS1, SSA2,
YLR179C, CPR6, HSP60, CTS1, DUS3, SOK2, CCS1, HSC82, LAP3, DMA2, APJ1, YDJ1, SIS1, LST8, SMC5, HMS1, SLP1, HSP82, SSO1, CET1, PRP46, MRP51, INA17, CAM1, MRX11,
TAF3, AIM45, CSR2, CSA1, NRG2

Microarray analysis - wt vs TF mutant (indirect evidence; Lai 2005, PMID 15870279). Strain S288c. Condition: SSGal-TEA medium + anaerobiosis (0,08 generations). Genes positively regulated (87):
YBR284W, MAL31, HXT15, YCX1, RPS16B, MRK1, OSH2, RPS11A, VPS54, TPS2, CBS2, SVF1, MRP20, GRX2, EMI2, HXT13, GTT3, GLC3, RGI1, UBP9, GSY1, IGD1, CDC55, CDC20, CTT1,
GTF1, YGR127W, MAL11, RIM4, AIM17, GIC1, RTC3, MSR1, SBE22, TMA108, RCI37, FIS1, YAK1, YJL132W, TPH3, YJR096W, HXT16, GPX1, GLG1, AIM29, DAD2, TGL4, YLR152C, SYM1, ECM38,
YLR345W, CST9, CYB2, SUR7, RPS18B, PPZ1, PET111, YMR315W, NRD1, YCK2, SAL1, YNL011C, HXT17, BRX1, MTR10, GLN4, YOR292C, GDS1, NDD1, NUD1, THI21, RPL36B, RTT10, CDC60, GIP3,
NOG1, BTS1, ARL3, NOP4, SWI1, TFC8, RPA135, NCA2, HOI1, YBL029C-A, RPS11B, GIP2

Microarray analysis - wt vs TF mutant (indirect evidence; Lai 2005, PMID 15870279). Strain S288c. Condition: SSGal-TEA medium + anaerobiosis (2 generations). Genes negatively regulated (96):
THI13, HBT1, TIM22, UBP1, YDL057W, KNH1, BAP3, HEM12, VMS1, UBC5, FMP16, AFR1, CPR1, CCC2, UBC8, FAA2, HVG1, YER039C-A, SNZ3, THI5, AGX1, HSP12, POX1, PYC1, NQM1,
PDC6, THI4, ECL1, MPC3, GND2, ARN1, YHR033W, CUP1-1, CUP1-2, HXT5, PEX18, VTH1, VTH2, NCA3, TES1, THI11, PIR3, CWP2, UTH1, TFA2, PCK1, FRE6, UBI4, EMP46, AHP1,
ECI1, EXG1, AAC1, FET3, SHH3, SIP18, CTL1, SPG5, GSR1, SNZ2, THI12, YTP1, SPS19, PBI2, HEF3, IDP3, SHR5, ZEO1, DDR2, PIN2, PDR10, RDR1, PBI1, YAR1, NSL1,
GRE1, GUP2, TCO89, PRM4, PPT2, EEB1, YPR015C, TIP41, HDA3, HPA2, GDH3, CYC3, CDC19, YAT1, SSA3, MOH1, YRO2, TIP1, HSP26, SDH9, YER053C-A

Microarray analysis - wt vs TF mutant (indirect evidence; Lai 2005, PMID 15870279). Strain S288c. Condition: SSGal-TEA medium + anaerobiosis (0,04 generations). Genes positively regulated (32):
NHP2, TSR1, MKC7, FRS2, PRP43, PNC1, UTP22, UTP8, NSR1, RBG2, PRS3, SPC97, ALB1, OAC1, HAP4, MRT4, RPS28B, FKS1, ELO3, YPK2, MPF1, AAH1, RPC19, PFK27, RAS1,
RPB8, RPA43, MDL2, YPL264C, PUS1, MRD1, URA7

Microarray analysis - wt vs TF mutant (indirect evidence; Horan 2006, PMID 16710843). Strain W303-1B. Condition: Cells harvested 60 min after treatment with 3 mM NO donor (Z)-1-[2-(2-aminoethyl)-N-(2-ammonioethyl) aminodiazen-1-ium-1,2-diolate (DETA NONOate). Genes positively regulated (37):
MAL32, LEU2, GPM2, NTH1, TPS2, VTC5, TSA2, HSP31, FRD1, RGI1, GPG1, SOL4, YHK8, RTC3, GSH1, ANB1, KTR2, GTT2, YLL056C, TFS1, CIS1, YML131W, TSL1, HUG1, YMR090W,
DDR48, PAI3, GOR1, EGO4, YNR064C, MAN2, HPF1, YOL057W, CMR3, FLR1, AAC3, GIP2

Microarray analysis - wt vs TF overexpression (indirect evidence; Chua 2006, PMID 16880382). Condition: Cells grown in selective medium supplemented with 2% raffinose before induction with 2% galactose for 3 h. Genes positively regulated (156):
TPS1, RTC2, ARA1, SSE2, HPC2, OM14, APE3, HSP30, RRT12, HBT1, COP1, RDI1, YDL124W, TMA17, GPM2, NTH1, MLG1, CPP3, FMP16, TPS2, SAC6, MTQ2, HSP42, TSA2, HSP31,
CYC7, URA3, PIC2, YER079W, SSA4, SPI1, HSP12, IGD1, ATG1, RIM8, PNC1, UGA1, CTT1, YGR201C, TRX2, SOL4, AIM17, SAE3, RTC3, HXT5, GRE3, YHR138C, NVJ1, CRG1, SOA1,
OM45, PIG2, DAL3, FMP33, ROQ1, YAK1, YJR096W, SOD1, FAT3, PIR3, YJU3, YKL091C, CUE2, SRX1, GPX1, PAN3, FOX2, FMP46, ECM4, XDJ1, SEN2, REX3, YLR177W, TFS1, SYM1,
CMG1, MSC1, TSL1, CYB2, CAT2, TRM12, GLO1, RSF1, MSN2, YMR090W, PGM2, SPG4, MSS11, ALD3, PAI3, SIP18, CTL1, ICY1, YMR196W, CUS1, GAD1, HOR7, TPS3, URA10, SNO4,
PRM1, YNL234W, NNR1, YNL195C, YNL194C, YGP1, ARK1, PBI2, LST8, ATG3, YNR014W, MSO1, YOL153C, MCH4, COQ3, SDH5, GPM3, DDR2, CIN5, CRS5, IRC23, TMC1, GCY1, BAG7, PNS1,
DCS2, YOR186W, AIM41, MCP1, TMA16, HNT3, YOR289W, MUM3, FIT3, HSP33, HSP32, DIM1, SRP68, USV1, CHP1, GRE1, CUP9, OYE3, JID1, ASA1, RDS3, SUE1, GPH1, GDB1, ATG8,
SSA3, ZTA1, YBR062C, HSP26, SDH9, HCA4

Microarray analysis - wt vs TF overexpression (indirect evidence; Chua 2006, PMID 16880382). Condition: Cells grown in selective medium supplemented with 2% raffinose before induction with 2% galactose for 3 h. Genes negatively regulated (65):
AGP2, PHO89, PGK1, SRD1, HXT15, HO, RPL4B, GCV1, ENA5, HXT13, AVT2, GLY1, PMP2, GCN4, TIR1, HOM3, YFR035C, COS12, HXK2, PYC1, PMA1, TOM71, RPI1, BAR1, ELO1,
CPS1, FAR1, INO1, STE6, PGM1, MMP1, NFG1, CCW12, YLR156W, SAM1, CTS1, INA1, GAB1, PHO84, PRM6, PLB2, ECM5, GCV2, MCK1, CYB5, SUN4, ARE2, DSE4, NDJ1, AUS1,
TOA1, SRL1, YOR302W, SFG1, FEX1, DBP1, PMA2, CLB2, MEP3, FLC2, PMT2, MDM10, YAR066W, GAL1, ARG3

Microarray analysis - wt vs TF mutant (indirect evidence; Eastmond 2006, PMID 16926161). Strain W303-1A. Condition: Cells grown in YPAD at 30.C to mid-log phase (A600 of 0.5) submitted to heat-shock (37.C, 15 min). Genes positively regulated (442):
SEO1, YBR090C, TKL2, YBR137W, ATG42, SSE2, NPL4, UMP1, PCH2, DER1, MET8, SDS24, THI2, VVS1, YBR284W, HAB1, SUL1, HMLALPHA1, CHA1, PRD1, SPS22, MGR1, YCL042W, GLK1, RRT12,
TVS1, FUB1, YCR099C, HBT1, FMP45, GDH2, PRR2, YDL199C, NUS1, UGX2, STF1, YDL124W, HEM25, YDL114W, TMA17, PHO2, UBX3, NDE2, YDL057W, MRX9, DIA3, GPM2, NTH1, MLG1, GCV1,
ATG31, RAD28, TGL2, UBC5, RRG1, FMP16, UBC13, HSP42, COQ4, AHA1, ADR1, SPR28, GTB1, YDR222W, COX20, FMN1, YDR248C, HSP78, SWM1, ZIP1, SWA2, UBX5, GGA1, SEM1, PHO92,
ARO10, RPT3, DIT1, PDR15, YDR476C, LPP1, GMC1, SLF1, EUG1, HLR1, IRC4, CYC7, UTR5, MMS21, UBC8, GLC3, FMP52, ZRG8, ACA1, CEM1, GPP2, YER079W, SSA4, AVT6, MAG1,
DDI1, SPI1, GCG1, DMC1, YFL067W, AAD6, DAK2, OTU1, LAM5, YFL040W, HAC1, CAK1, MDJ1, HSP12, YFL012W, YPI1, PES4, ULI1, KEG1, RPN12, HXK1, YPS5, VEL1, RMR1, PDE1,
DOC1, YGL230C, POX1, STR3, ATG1, RCK1, AMS1, CWC23, SCS3, GPG1, ARO5, VPS73, NBP35, PYC1, PRM8, ALG13, PNC1, STF2, UGA1, GSC2, NQM1, UFD1, FMP48, GID10, PDC6,
CTT1, BTN2, GTO1, LSC2, SOL4, COQ6, GND2, HUA1, ERV29, MUP3, ECM29, RIM4, SPO11, AIM17, YHL012W, SOD2, VPS29, YSC84, DOG2, SAE3, RTC3, HXT5, GRE3, YHR112C, ARO9,
YHR138C, YHR140W, LIN1, REC104, PEX18, CRG1, SDP1, YIL108W, XBP1, SGA1, SPO22, HOP1, RNR3, PRM2, YKE4, YIL014C-A, PDR11, DAL4, YPS6, IMA4, HXT9, IMA5, CPS1, SET2, TPK1,
FMP33, INO1, ROQ1, NCA3, MEF2, BBC1, MHO1, LSM8, TAH11, BNA2, YJR079W, JSN1, YJR096W, ECM27, LIH1, JHD2, DAN4, THI11, HXT16, SOR1, MCH2, MCD4, PIR3, SSH4, YKL107W,
APE1, YKL091C, PUT3, FOX2, FPT1, PLN1, ECM4, MTD1, PCK1, GEX2, HSU1, JLP1, UBI4, HSP104, KNS1, SPO75, YLR030W, OSW2, PER33, XYL2, EMP46, LCL2, YLR125W, YLR126C, GID11,
RNH203, SHH4, TFS1, PBA1, HMX1, HRD3, CPR6, EST1, TOP3, SYM1, BOP2, ECI1, CDA1, PEX30, TMA10, YLR345W, ATG33, REH1, ATG17, CAR2, GMC2, NBP1, ERO1, MSC1, TSL1,
CMP2, CYB2, PRM6, CAT2, SPO20, FMS1, YET2, UBX4, YMR085W, YMR090W, CTF13, SNO1, SNZ1, HFD1, SHH3, ADE17, REC114, RIM11, RIM13, ALD3, ALD2, DDR48, PAI3, SIP18, CTL1,
ADD37, YMR187C, GCV2, SPG5, YMR196W, RAD14, SCJ1, GAD1, YMR262W, URA10, BUL1, CAT8, UBP15, YMR315W, DDI2, SNZ2, BXI1, HCH1, MET2, GOR1, YTP1, YNL234W, SPS19, SLZ1, YNL194C,
CUZ1, YNL146W, MLS1, APP1, YNL092W, MTQ1, NCE103, PBI2, SIS1, LST8, ATO2, YNR068C, BSC5, BDS1, YOL163W, YOL162W, GRE2, YOL131W, RRI2, PHM7, ATG19, IRA2, SDH5, MAM3, THI20,
RRT8, PRE6, SIL1, HRD1, SGT2, YOR008C-A, ROD1, HSP10, STI1, GLO4, TMC1, LPL1, CRC1, GCY1, BAG7, PNS1, GSP2, SPR1, MPD1, YOR289W, FAA1, PMT3, KRE5, PYK2, CIN1,
ALD4, FIT2, PHR1, YOR387C, MDL2, VIK1, YPL247C, HSP82, USV1, GRE1, FMP40, CSM4, DAP1, RNY1, DBP1, YPL113C, GDE1, LEE1, SRL4, SMA1, ECM23, CIT3, PDH1, YPR015C, ATH1,
CSR2, YPR078C, GRS2, SUE1, PIN3, GPH1, HPA2, PRM9, FLO1, ECM21, SCS22, ATG8, SSA3, PRX1, MOH1, UGA2, GIP1, ZTA1, FMP23, REG2, RFS1, YBR053C, YRO2, YBR062C, HSP26,
ECM8, YBR085C-A, SIP4, SMC3, JEM1, YJL068C, MPM1, PEP8, SDH9, MHP1, IRC18, BET4, YPL276W, YBR219C, GIP2, YOL038C-A, ALD1

Microarray analysis - wt vs TF mutant (indirect evidence; Berry 2008, PMID 18753408). Strain BY4741. Condition: YPD+0.7 M NaCl 45min. Genes negatively regulated (195):
YBR090C, PHO3, PHO5, SND3, MCM7, GPX2, REI1, EFM2, PHO89, ELO2, PWP2, NOP6, NHP2, FAP7, SAS10, UBC9, SYO1, PSA1, YDL038C, NOP1, RPS11A, MRH1, MAK21, RRP8, TRM82,
NVJ3, HPT1, APT2, UTP6, RMT2, RPL27B, POL5, GDA1, PMP2, HIS1, FCY2, RNR1, VTC1, PTC2, MET6, DSE1, FTR1, CAK1, LOC1, ZRT1, ADE57, VRG4, ARO2, KXD1, OLE1,
CGR1, PMA1, POP6, MUP1, ADE6, PAC10, NOP7, CLB1, PPT1, NSR1, YHB1, SDA1, PXR1, THR1, SPL2, IMP3, SKG6, RTT107, PHO12, SIM1, BMT5, PAN1, SQT1, REE1, NUC1,
ACO2, RPA34, MPP10, LIA1, HMS2, EBP2, RPC25, LTV1, UTP11, CWP2, MMO1, PHD1, MAE1, GCN3, RPS21A, TIF1, FRE6, DRS1, NOC3, PML1, RFU1, BUD20, YLR126C, RNH203, CBF5,
YLR179C, EMG1, FRE1, RSA3, YEF3, DBP9, EXG1, ILV5, DUS3, DUS4, INA1, FPR4, PHO84, SUR7, PLB2, BUD22, ERB1, FET3, SEC14, SEG1, DSK2, HAS1, EGT2, MCK1, PUS4,
FOL1, RPA49, UBP10, IPI3, RPS3, MFA2, AAH1, KRE33, DBP2, NOP15, IMP4, RPL9B, AQR1, NOP2, RLP7, TRM112, NOG2, DSE4, TRM11, ZEO1, MDM20, RPP2A, TAT2, UTP23, RKI1,
LEU9, HIS3, NOC2, RET1, WTM2, RPL33B, RRS1, SFG1, RPA43, RPA190, YOR342C, GDH1, SAM4, NEW1, TYW1, RTT10, NOP53, NAN1, NOG1, NOP4, VTC3, RRP12, RPA135, RRP15, ASN1,
AI2, AI5_BETA, ECM1, SEN34, YAR068W, PHO11, FUI1, URA7, FMP23, ECM33, MTR4, HCA4, YDR170W-A, YER137C-A, YER159C-A, YML040W, YNL054W-A, YOR343W-A, YBL005W-A, YMR046C

Microarray analysis - wt vs TF mutant (indirect evidence; Berry 2008, PMID 18753408). Strain BY4741. Condition: YPD+0.7 M NaCl 45min. Genes positively regulated (226):
YSA1, TPS1, ATG42, ADH5, ARA1, NGR1, SDS24, OM14, MIC10, PBN1, MGR1, YCL042W, GLK1, GRX1, CIT2, YDL159W-A, CDC53, STF1, YDL124W, YDL086W, RTK1, GPD1, OSH2, NTH1, PST2,
CPP3, ENA2, ENA1, RSM10, SED1, TVP15, YDR154C, PCF11, PAM1, HSP78, MTH1, SKP1, SWR1, PDR15, PPM1, TSA2, GRX2, SNA2, PRB1, MIT1, PIC2, GPP2, SSA4, YCK3, GDI1,
SPI1, SPT2, HAC1, STE2, HSP12, CMK1, HXK1, MDM34, MDS3, CDC55, GTS1, MPT5, AIM14, ARI1, MET13, PNC1, PMC1, STF2, YGR130C, GPC1, QCR9, TRX2, NAS6, YGR237C, LSC2,
COQ6, AIM17, SOD2, YSC84, ARG4, HXT1, HXT5, GRE3, YHR130C, ARO9, YAP1801, CTR2, GUT2, OM45, COX5B, YIL108W, GPP1, CAP2, YIR016W, GTT1, YIR044C, TOH1, FBP26, SNA3, OPI3,
SOD1, CPA2, RSF2, ACP1, KDX1, NNR2, MCR1, MRP8, CWP1, MDH1, ANR2, UGP1, URA6, FMP46, CCP1, GPT2, UBI4, HSP104, POM33, KNS1, SSK1, NFG1, REX3, YLR108C, YPS1,
YLR162W, TFS1, ENT2, YLR225C, YLR252W, YLR257W, GSY2, DCS1, YLR345W, ATG33, NMD4, PUN1, VPS36, YML131W, RPM2, DAK1, YML053C, GLO1, EIS1, YMR090W, HFD1, YMR135W-A, DDR48, YMR173W-A, PAI3,
SPG5, ICY1, YMR196W, VTI1, UBP8, HOR7, TPS3, TDA1, YMR315W, PCL1, TEX1, NRD1, PDR16, CHS1, CUZ1, YNL134C, RAS2, YNL092W, SAL1, NCE103, PBI2, ASI3, CIT1, RIB4, DUF1,
SDH5, ARG1, RRT8, AZF1, UBP2, IDH2, PNS1, AIM41, RCN2, HER1, DGA1, TPO4, RDL1, YOR292C, MBF1, FAA1, SCD5, ALD4, FIT2, PHR1, ATP15, FLC1, TPK2, PEP4, POC4,
VPS30, ALD6, LSP1, YOP1, MSS18, NCE102, SMX3, BDH1, FUN19, ECM21, HOI1, PRX1, YBL029C-A, ACH1, SLA1, FUR4, ETR1, GIP1, RFS1, YBR053C, MRX18, BAP2, PRY1, YJL070C, MPM1,
UBX6

Microarray analysis - wt vs TF mutant (indirect evidence; Berry 2008, PMID 18753408). Strain BY4741. Condition: YPD+0.5 mM H2O2. Genes positively regulated (77):
TPS1, ISW1, YCL042W, GLK1, AAD4, RTN2, RAD28, DOA4, YDR154C, YAP6, HEL2, HXT7, YPQ2, CDC40, PPM1, SSA4, AAD16, HXK1, MDM34, SIP2, PYC1, STF2, VHT1, YGR127W, LSB1,
BTN2, SNG1, TOS2, COQ6, COS8, COX23, ERG9, SDL1, OM45, BCY1, TPH3, ARP3, NNR2, MCR1, MTC2, MUD2, ANR2, PTM1, URA6, ECM4, HSP104, TIS11, MAS1, TFS1, COA4,
FET3, YMR090W, LAF1, SIP5, DNF3, RNA1, TPS3, LAP3, PDR16, YNL092W, PMS1, NCE103, PBI2, IDH2, PNS1, MRS6, GPB1, CIP1, LSP1, TAH18, NCE102, MET16, BDH1, FAT1, FMP23,
BAP2, PRY1

Microarray analysis - wt vs TF mutant (indirect evidence; Berry 2008, PMID 18753408). Strain BY4741. Condition: YPD+0.5 mM H2O2. Genes negatively regulated (48):
PHO89, SRO9, SED1, YDR133C, RPA14, HEM1, HXT3, YEL045C, NUG1, TIR1, FCY22, ILV1, HNM1, NOP7, ERG1, SDA1, TRM5, HXT1, SIM1, SAP185, MMO1, YKR073C, JLP1, ERG3, UTP21,
UFO1, IMD4, ZRC1, DIA1, KRI1, PCL1, AAH1, AQR1, DSE4, RPP2A, RPL3, LEU9, GLN4, SFG1, RPA190, VTS1, KEL3, ELP3, RPA135, AI1, NUP170, UTP18, YEL076C-A

Microarray analysis - wt vs TF mutant (indirect evidence; Capaldi 2008, PMID 18931682). Strain S288c. Condition: YPD medium + 0,4M KCl (salt stress). Genes negatively regulated (155):
PHO3, YMC2, ENP1, PHO89, KRR1, PWP2, RSA4, HO, NOP6, NHP2, NRP1, SAS10, NOP14, SYO1, BSC1, NOP1, MAK21, RRP8, ARX1, TRM1, TRM82, BFR2, UTP4, ESF1, HPT1,
UTP6, PUF6, GLY1, FCY2, ALD5, NSA2, LCP5, RPS26B, RPL22B, ROK1, DBP3, YGR035C, YGR079W, NOP7, UTP8, ENP2, NSR1, ATF2, SDA1, EFG1, PXR1, UPA1, CIC1, SSF1, IPI1,
IMP3, NMD3, RIX1, PHO12, AIM20, RRT14, BMT5, UTP25, FAF1, ACO2, RPA34, ALB1, UTP10, LIA1, JJJ3, HMS2, EBP2, RPS27A, RPC25, LTV1, KTI12, UTP11, RRP14, DHR2, PHD1,
MRT4, TRM2, RPF2, RIX7, DRS1, NOC3, RLP24, BMT6, FYV7, DIP2, CBF5, PWP1, NOP56, FRE1, RSA3, UTP13, DBP9, YLR363W-A, UTP21, INA1, TSR2, PHO84, UTP14, BUD22, ERB1,
ECM16, RRB1, MMT1, RPL36A, RRP5, KRI1, RPA49, PPN2, IPI3, NOP13, YNL162W-A, MFA2, AAH1, KRE33, RPC19, NOP15, TCB2, IMP4, NOP2, RLP7, NOG2, ESF2, PPM2, TRM11, ZEO1,
REX4, BRX1, RCL1, UTP23, RKI1, PNO1, NOC2, RRP36, RRS1, YOR309C, NOP58, RPA43, RPA190, NIP7, NAN1, NOG1, NOP4, RRP12, RPA135, MRD1, NOC4, MAK16, PHO11, TOD6, URA7,
YBL028C, UTP20, UTP18, MTR4, HCA4

Microarray analysis - wt vs TF mutant (indirect evidence; Capaldi 2008, PMID 18931682). Strain S288c. Condition: YPD medium containing 0,8M glucose (glucose "osmotic" stress). Genes positively regulated (72):
YBR116C, TKL2, TPS1, GLK1, HBT1, FMP45, RTN2, YDL124W, DIA3, GPD1, NTH1, CPP3, TPS2, HSP42, EMI2, STL1, CYC7, PIC2, GPP2, SPI1, HSP12, PNC1, STF2, NQM1, FMP48,
CTT1, MPC3, SOL4, AIM17, YHR033W, RTC3, HXT5, GRE3, SPS100, PRM10, YJL107C, NNR2, CWP1, MSN4, NFG1, GID11, TFS1, HMX1, SYM1, YLR252W, DCS1, MSC1, TSL1, DAK1, CYB2,
MSN2, YMR090W, PGM2, ALD3, YMR173W-A, YMR196W, GAD1, HOR7, YNL195C, YNL194C, YGP1, YNR014W, GRE2, PHM7, DDR2, PNS1, DCS2, PUT4, IRC15, BDH2, HSP26, YBR085C-A

Microarray analysis - wt vs TF mutant (indirect evidence; Capaldi 2008, PMID 18931682). Strain S288c. Condition: YPD medium + 0,4M KCl (salt stress). Genes positively regulated (154):
RTC2, ARA1, SSE2, YPC1, SDS24, OM14, HAB1, YCL041C, KIN82, PRR2, YDL199C, STF1, TMA17, NDE2, GPM2, MLG1, FMP16, HXT6, GGA1, IAT4, PDR15, PPZ2, TSA2, GRX2, HSP31,
YEL073C, GLC3, PHM8, RGI1, YER079W, SSA4, YER121W, AGX1, GSY1, IGD1, HXK1, YGL258W-A, ARI1, GPG1, UGA1, GID10, ROM1, PIL1, YGR127W, XKS1, MGA1, GND2, VMR1, SOD2, YSC84,
PAL2, ARO9, YHR138C, YHR140W, POT1, GUT2, OM45, SDP1, COX5B, XBP1, SGA1, AIM19, YPS6, TPK1, YJL163C, FMP33, ROQ1, IRC9, YAK1, MHO1, YJR096W, YJR115W, PIR3, MCR1, APE1,
MBR1, YKL091C, SFK1, AIM26, UGP1, GPX1, FMP46, GLG1, HSP104, POM33, AHP1, YLR152C, YLR177W, GSY2, BOP2, YLR311C, ATG39, TMA10, YLR345W, GLO1, EIS1, ISF1, SPG4, DDR48, SIP18,
YMR181C, YMR206W, GTO3, URA10, TDA1, SNO4, ERR3, GOR1, YTP1, YNL234W, NNR1, YNL134C, YPT53, YNL092W, PBI2, CIT1, ATO2, SOL1, EGO4, YOL153C, MDH2, RRT8, GCY1, BAG7, GAC1,
YOR186W, TPO4, YOR289W, PYK2, ALD4, HSP33, HSP32, YPL247C, USV1, GRE1, FMP40, UIP4, PEP4, LSP1, ATH1, NCE102, SUE1, GPH1, GDB1, BDH1, FUN19, PRX1, MOH1, RRT1, ACH1,
ZTA1, RFS1, UBX6, GIP2

Microarray analysis - wt vs TF mutant (indirect evidence; Kelley 2009, PMID 19503593). Strain BY4741. Condition: YPD 30.C from 0.1 mM H2O2 to 0.4 mM H2O2. Genes positively regulated (62):
LYS2, VVS1, HSP30, TRX3, GPM2, NTH1, PST2, VTC5, HSP42, TSA2, IZH1, HSP31, FRD1, PHM8, GPP2, SHC1, SSA4, HSP12, HXK1, GPG1, PYC1, OLE1, STF2, NQM1, PIL1,
TRX2, ARN1, RNR3, FIS1, GTT1, YPS6, GSH1, OPI3, YJR096W, CPA2, NNR2, APE1, MRS4, ECM4, GTT2, UBI4, AHP1, TFS1, ECM38, YML131W, HUG1, YMR090W, DDR48, GOR1, NNR1,
YNL146W, YNL134C, IDH1, NCE103, YOL150C, DDR2, PBI1, PEP4, GDH3, PRX1, FLR1, HSP26

Microarray analysis - wt vs TF mutant (indirect evidence; Hazelwood 2009, PMID 19734328). Strain IMZ066. Condition: Carbon-limiting (25 g/L glucose, 5 g/L (NH4)2SO4, 3 KH2PO4, 0.5 g/L MgSO4.7H2O, 0.0045 g/L ZnSO4.7H2O). Genes negatively regulated (53):
PHO5, PHO89, FUS1, CSM1, GIT1, CDC34, TMN2, DON1, ESF1, URA3, HVG1, FRS2, LOC1, ANK1, CWC23, YGL039W, AGA2, TPO2, WSC4, DSN1, ELO1, INO1, NCA3, URA1, CNB1,
GFA1, FPT1, YLR126C, STE23, PHO84, ERG29, MLO1, DIA1, BCL1, ALG12, PSF3, RIB4, ZEO1, PLB3, YVC1, PDR5, YOR385W, THI21, MF(ALPHA)1, YPR063C, SCD6, KRE6, MIX23, PIN4, YRO2,
MRX18, ARP4, GYP6

Microarray analysis - wt vs TF mutant (indirect evidence; Hazelwood 2009, PMID 19734328). Strain IMZ066. Condition: Nitrogen-limiting (45 g/L glucose, 1 g/L (NH4)2SO4, 5.3 g/L K2SO4, 3 KH2PO4, 0.5 g/L MgSO4.7H2O, 0.0045 g/L ZnSO4.7H2O). Genes positively regulated (141):
YSA1, TPS1, RTC2, UBS1, YPC1, DER1, MAL32, GRX1, CTR86, HMRA1, COS7, YPD1, YDL124W, SRP14, NUR1, BRE1, GPM2, NTH1, MAF1, DAD1, FMP16, TPS2, SAC6, CAB5, MRPL7,
GLO2, YSP2, RGA2, IAT4, RPN9, SPG3, EMI1, GRX2, EMI2, VMA8, GLC3, MNN1, RPN3, PIC2, RGI1, YER079W, GLC7, HSP12, GSY1, PMR1, GPG1, SPC105, ERV14, SCW11, STF2,
YGR111W, YGR130C, YGR137W, CYS4, MVB12, TRX2, SOL4, MAL11, AIM17, OTU2, STE12, MET18, RPI1, FYV10, AIM19, SEC28, YIL059C, PIG2, APQ12, IRC9, YAK1, YJL017W, PRE3, SUI2, MHO1,
PEX39, STE18, YJR096W, ILM1, NNR2, MCR1, SDH3, LAC1, DAL80, SPC34, TFA2, YCT1, LDB18, HSP104, NYV1, TFS1, YLR202C, YLR252W, PUT7, YLR297W, CTR3, TSL1, EIS1, MSN2, YMR090W,
PGM2, DDR48, COX7, TPS3, PRM15, FIG4, GOR1, ATX1, NNR1, RPL9B, YIP3, SOL1, MDM20, RRT8, TMC1, OST2, DCS2, GAC1, AIM41, YOR289W, CHP1, UIP4, SWI1, NCR1, LSP1,
ATP20, YOP1, TFB4, GPH1, BDH2, NUP170, ATG8, PRX1, MOH1, UGA2, HHT1, RPL4A, UBP14, NRG2, HSP26, RFC5

Microarray analysis - wt vs TF mutant (indirect evidence; Hazelwood 2009, PMID 19734328). Strain IMZ066. Condition: Nitrogen-limiting (45 g/L glucose, 1 g/L (NH4)2SO4, 5.3 g/L K2SO4, 3 KH2PO4, 0.5 g/L MgSO4.7H2O, 0.0045 g/L ZnSO4.7H2O). Genes negatively regulated (54):
CKS1, STP22, YIH1, SEC31, ARO1, TRP4, RPP2B, NPL3, URA3, EDC3, HAC1, WWM1, YFR018C, PHO4, SCS3, PUS2, SDS23, TPO2, YCH1, SNF6, NIT1, SGA1, GPP1, NCA3, SPC1,
LOT5, MAE1, YSR3, FLO10, SSA2, SPT8, YLR179C, NCW2, THI7, YLR280C, RPP0, HMG1, LCB1, YMR317W, NRD1, ZWF1, YOL162W, LPX1, FSF1, RPS12, CAR1, OPY2, CDC19, RBG1, RCR1,
PRY1, PRY3, DLS1, SNR17B

Microarray analysis - wt vs TF mutant (indirect evidence; Hazelwood 2009, PMID 19734328). Strain IMZ066. Condition: Carbon-limiting (25 g/L glucose, 5 g/L (NH4)2SO4, 3 KH2PO4, 0.5 g/L MgSO4.7H2O, 0.0045 g/L ZnSO4.7H2O). Genes positively regulated (51):
MIC12, SUL1, MAL31, MAL32, GLK1, MRK1, YDL009C, NTH1, IAT4, ADA2, TSA2, GRX2, EMI2, GLC3, TIR1, PIC2, RGI1, YER079W, AGX1, GSY1, STF2, MAL11, AIM17, MHO1, NNR2,
FMP46, RPS22B, TSL1, MSN2, ISF1, YMR090W, PGM2, DDR48, YMR196W, YMR206W, GOR1, MPF1, AQR1, SOL1, DCS2, GAC1, TPO4, DIP5, MEP3, GPH1, GDB1, OPT2, PRX1, EDS1, BAP2,
RPR1

Microarray analysis - WT vs TF Deletion (indirect evidence; Reimand 2010, PMID 20385592). Strain BY4741; S288C; R1158. Condition: Standard YPD conditions Dataset ewxtracted from The Longhorn Array Database (LAD). Transcription factor gene deletion. Genes negatively regulated (70):
PHO5, ATG14, YBP1, SPS22, AGP1, FUB1, CYK3, ASM4, NDE2, RMD1, VPS64, PHM6, PEP7, SWR1, PHO8, RPL37B, PRP22, MET6, EPL1, MSH4, YGL262W, SPC105, SGF73, RPN14, YGR045C,
SPL2, SPS100, LIN1, YHR214W, PHO12, CSS1, POG1, YIL102C, TIR3, DAL4, ABM1, PGU1, STE3, SRX1, GAP1, RRT7, APC9, SHH4, YLR232W, YLR236C, CWC24, YML089C, RCH1, YMR086C-A, FUS2,
YNL337W, MRX6, YNR077C, HPF1, LDS2, YOR082C, YOR379C, GYP5, MEP3, BDH2, YAR068W, PHO11, EDE1, COR1, ACH1, ECM15, SEC18, NET1, YCL074W, YHL009W-A

Microarray analysis - WT vs TF Deletion (indirect evidence; Reimand 2010, PMID 20385592). Strain BY4741; S288C; R1158. Condition: Standard YPD conditions Dataset ewxtracted from The Longhorn Array Database (LAD). Transcription factor gene deletion. Genes positively regulated (200):
OPY1, CKS1, TYR1, GPX2, RRP7, TRM8, BMH2, HMO1, ATC1, UME6, FCF1, MRP1, DXO1, SMB1, UBC6, RPN11, NSA1, ARC1, TIM21, RRP46, YGR117C, SKI6, NOP19, PUP2, APL6,
PXR1, CUP1-1, PCL5, GAR1, YCK1, CRP1, RPN10, BAR1, NUC1, ERG20, SFH5, LSM1, ALB1, ASF1, CTK2, KCH1, NPA3, YJR087W, YJR128W, JEN1, MRP8, KTI12, ANR2, MAK11, RTT109,
SED5, MLO50, REX2, BUD20, SIC1, ICT1, APC2, ASP3-1, YLR156W, ASP3-2, ASP3-3, YLR159W, ASP3-4, YLR161W, TOS4, EMG1, HCR1, PWP1, NOP56, YLR198C, NEJ1, SEC72, YLR294C, NIT3, BER1,
FPR4, SST2, YML119W, YML096W, UTP14, AIM34, TAF4, SOK2, ARP9, MSN2, MOT3, ABF2, YMR099C, MUB1, DPI35, RRB1, GID8, FDO1, TIF34, LDO45, DDR48, YMR173W-A, GYL1, ORA1, MTF1,
RNT1, HOR7, GFD1, ABZ2, HAS1, YMR290W-A, TDA1, PRE5, ATP11, PCL1, GIS2, RPA49, YNL234W, SRP1, RHO5, NOP13, YNL174W, YNL165W, INN1, DBP2, NOP15, YNL108C, YAF9, RAS2, SNI445,
BCL1, DOM34, RPC34, VPS27, CSE2, SMM1, CPR8, AGA1, TRM112, DCP1, CDC33, PAP2, NDJ1, RFC4, BRX1, NOP12, OPI10, UTP23, SFM1, BUB3, CYC2, STD1, ETT1, TMC1, NOB1,
LPL1, CKA2, CDC21, RKI1, MTR10, NPT1, STE4, DGA1, YTM1, RRS1, RRG7, GNT1, RPA190, TYE7, REV1, TFB6, MSC6, SCP1, ATF1, DIM1, CUB1, YPL245W, CBP3, ETL1, OXR1,
RSA1, SVS1, PET20, PRM4, SPC29, TFB2, VPS30, ELP3, ATP4, RGL1, TIM50, DIG1, SWI1, TAF3, HAA1, DSS4, CCL1, ARO7, NOT5, MET16, ADE1, HHT1, YHC3, PEP8, YIL080W

Microarray analysis - wt vs TF mutant (indirect evidence; Casado 2011, PMID 21749328). Strain S288c. Condition: 10 min shift to pH=8. Genes positively regulated (93):
VPS15, TPS1, SSE2, MRC1, GLK1, BIK1, ACL1, FMP45, RTN2, MRK1, OSH2, NTH1, TPS2, HSP42, HSP78, HNT2, GGA1, FIT1, ICL1, PTC2, UBP9, IGD1, ATG18, HXK1, NSA1,
RAD6, STF2, YGR122W, HSV2, SOL4, TNA1, AIM17, LAG1, LAM4, RTC3, UBA4, ROF1, SUC2, YIL108W, SGN1, DJP1, YJL213W, HAL5, TPK1, YJL163C, ROQ1, YAK1, PAM16, TPH3, CYR1,
MHO1, YJR096W, VPS25, YJR149W, BUD2, UGP1, PRP40, GLG1, HSU1, SDH2, HSP104, YLR162W, YLR177W, TFS1, YLR225C, GSY2, MSC1, PGM2, STO1, YMR155W, ALD3, ALD2, GAD1, YMR262W, DYN3,
GOR1, TOF1, GCY1, DCS2, GAC1, HER1, TPO4, YPL247C, USV1, CQD1, GDB1, BDH2, CDC24, HOI1, ACH1, HTB2, CDS1, GIP2

Microarray analysis - wt vs TF mutant (indirect evidence; Casado 2011, PMID 21749328). Strain S288c. Condition: 30 min shift to pH=8. Genes negatively regulated (54):
IRA1, SEC31, GLT1, RPO21, NUM1, SSD1, TOM1, KAP123, CHC1, GCN1, MSB2, YHL037C, HXT5, PRP8, TAO3, TOR1, OXP1, STE6, FAS1, HSL1, DEF1, PHD1, MMP1, FRE1, STT4,
FKS1, FET3, NUP53, DML1, EGT2, DBP2, ACC1, AGA1, IRA2, NOP12, NOB1, PDR5, DED1, MYO2, SEC16, RQC2, UTP20, SRS2, YER160C, YER138C, YAR010C, YJR027W, YJR028W, YJR026W, YML045W,
YML040W, YJR029W, YMR046C, YMR051C

GFP - wt vs TF overexpression (indirect evidence; Stewart-Ornstein 2013, PMID 24210615). Strain S288c. Condition: Estradiol induced. Genes positively regulated (32):
TPS1, GLK1, GPD1, FMP16, TPS2, TSA2, CYC7, GPP2, SSA4, HSP12, GSY1, HXK1, PNC1, FMP48, CTT1, RTC3, HSP104, TFS1, TMA10, TSA1, PGM2, ALD3, SIP18, RAS2, YNR014W,
DDR2, DCS2, ALD4, GPH1, SSA1, SSA3, HSP26

Microarray analysis - wt vs TF overexpression (indirect evidence; Elfving 2014, PMID 24598258). Strain S288c. Condition: SD + glucose + estradiol induction. Genes positively regulated (88):
RAD16, TPS1, GLK1, HSP30, FMP45, HNT1, STP4, GPD1, TPS2, GIS1, HSP42, ADR1, VHS1, PMP3, HXT7, HXT6, PDR15, EMI2, GLC3, RGI1, DOT6, SPI1, HSP12, GSY1, IGD1,
HXK1, YGR067C, CTT1, MGA1, RIE1, RIM4, HXT5, SGA1, YIR016W, PEX2, SSC1, SOD1, JEN1, NNR2, HAP4, UGP1, PTR2, HSP104, YLR177W, TFS1, GSY2, TMA10, MSC1, TSL1, MCM1,
ISF1, YMR103C, PGM2, GID8, ICY1, HOR7, ZWF1, EGO4, PHM7, IRA2, DDR2, CIN5, IDH2, GAC1, TPO4, FAA1, PUT4, ALD4, YPL247C, USV1, IRC15, HST2, CIP1, NCE102, GPH1,
OPT2, BDH2, BDH1, YBL029C-A, ACH1, HSP26, YBR085C-A, TDH1, MHP1, YIR018C-A, DPI8, GIP2, SPO24

Microarray analysis - wt vs TF overexpression (indirect evidence; Elfving 2014, PMID 24598258). Strain S288c. Condition: SD + glucose + estradiol induction. Genes negatively regulated (43):
CIT2, PGK1, PAR32, GNP1, GLY1, ACA1, VHR2, ZRT1, PYC1, OLE1, PMA1, ERG25, RTS3, RNR4, ERG11, OYE2, CIS3, RPS4A, FAS1, FBA1, PHD1, UTH1, EXG1, PUN1, ERG5,
SOK2, NDE1, CLN1, PCL1, HHF2, ZEO1, HMS1, PDR5, ENV9, TYE7, GDH1, ATG41, ALD6, SKS1, RMI1, GLN1, ASN1, CDC19

Microarray analysis - wt vs TF mutant (indirect evidence; Pfanzagl 2018, PMID 30256697). Strain W303-1A. Condition: YPD 30.C. Genes negatively regulated (337):
PHO3, YMC2, LYS2, ADH5, TOS1, YSY6, PGI1, DUR12, YBR220C, ARO4, CTP1, HIS4, HBN1, LEU2, CIT2, PMP1, ELO2, SSK22, YPD1, SSB1, HO, DTD1, NHP2, GGC1, PCL9,
GLT1, PSA1, MCD1, MRH1, ARO3, KRS1, ENA5, BAP3, PST1, ARX1, ARO1, HOM2, YDR222W, HTB1, HTA1, LYS4, MNN10, GIC2, YDR341C, TRP4, ATO3, HKR1, UTP6, MFA1, RIB3,
ITR1, SAM2, GIN4, YDR514C, PAD1, SIT1, CAN1, PCM1, GLY1, UTR2, MNN1, PMI40, NUG1, CHO1, SAH1, TPA1, HOM3, HIS1, FCY2, FCY21, RNR1, ALD5, MET6, DSE1, COM2,
FTR1, PET122, BUR6, SEC53, RPL22B, STE2, GAT1, VTC2, OSW7, IRC7, ADH4, ZRT1, HXK2, VRG4, MIG2, COX4, ARO2, ARO5, HNM1, OLE1, SCW11, ALK1, ERG4, LEU1, PMA1,
ERG26, ECT1, MSB2, SCM4, MUP1, ERG25, VHT1, CLB1, MEP1, TPO2, GPC1, YGR151C, CYS4, CHO2, NSR1, ERG1, CRH1, ADE3, SMI1, YHB1, PEX21, PFK1, ENO1, BIO2, GPA1,
ERG11, ARG4, FSH1, HXT1, EPT1, FUR1, DSE2, OYE2, GND1, UTP9, MNL1, BAT1, CSS1, AIM20, PAN6, HIS5, LYS12, GPP1, BAR1, LYS1, NUC1, ACO2, SET2, ERG20, CIS3,
LCB3, URA2, UTP10, RNR2, TDH2, ILV3, CYC1, OPI3, BUD4, CPA2, STE6, ASH1, FAS1, MCD4, PIR1, PGM1, OAC1, AAT1, CWP2, CWP1, TEF4, NUP100, NFU1, MAE1, PRY2,
SHB17, UIP5, DRE2, SSA2, HIF1, AAT2, STU2, ERG3, EMP70, ERG27, REA1, YPS3, ACS2, UPS2, SAM1, NCW2, HMX1, YEF3, RPS28B, CTS1, EXG1, MET17, MID2, RPS25B, FKS1,
ILV5, ELO3, RPL31B, INA1, PUN1, IMD3, ERG13, HMG1, IMD4, SUR7, YOX1, ERG6, MIX17, PLB1, HXT2, ERG5, SOK2, CCS1, FET3, ARG7, ILV2, ADE17, NCW1, NDE1, YMR173W-A,
CLN1, ERG2, PFK2, GAS3, GUA1, ERG8, DFG5, YHM2, FAA4, SAP30, YMR304C-A, SCW10, GAS1, ADH6, YMR321C, EGT2, EMW1, TOS6, WSC2, PDR16, CHS1, NOP13, MFA2, MEP2, AAH1,
CPT1, DBP2, CYB5, RPS7B, TCB2, RNH201, SUN4, COX5A, YIP3, HHF2, ACC1, RCF2, MVD1, LYS9, BIO5, BIO4, BIO3, DSE4, ZPS1, RPL18A, ZEO1, ARG1, TAT2, TOS7, TIR2,
ETT1, RGS2, LEU9, ORT1, PDR5, SER1, HIS3, YOR203W, ODC2, SRL1, YOR248W, CAF20, CPA1, NOP58, SFG1, ALA1, RPA190, YOR342C, TYE7, GDH1, YOR385W, SAM3, SAM4, ACM1, YAH1,
RBD2, FAS2, FLC1, NIP7, SVS1, IDI1, PEX25, NOG1, YPL088W, ALD6, ERG10, SKS1, RRP12, RPA135, GLN1, ROX1, MEP3, ASN1, TDA6, KRE6, PMT2, EFB1, YAR068W, BNA4, URA7,
HTA2, HTB2, HMT1, YRO2, YBR071W, TEC1, POL30, ARG3, UBX6, LYS20, YER053C-A, LYS21

Microarray analysis - wt vs TF mutant (indirect evidence; Pfanzagl 2018, PMID 30256697). Strain W303-1A. Condition: YPD 30.C. Genes positively regulated (193):
RAD16, YBR116C, TKL2, SDS24, OM14, VVS1, IMG1, ARE1, TAH1, TRX3, HBT1, FMP45, YDL218W, RTN2, TMA17, NDE2, MRK1, GPM2, RPN4, MLG1, REG1, CPP3, FMP16, UPS3, CTA1,
DON1, MTH1, HXT7, HXT6, PDR15, PPM1, PPZ2, TSA2, GRX2, EMI2, HSP31, YEL074W, SDD1, CYC7, GLC3, RGI1, SHC1, SSA4, SPI1, AGX1, IGD1, HXK1, ARI1, AMS1, MPO1,
NQM1, CTT1, YGR127W, YGR201C, SOL4, COQ6, GND2, DFP4, AIM17, PIH1, LAM4, RTC3, HXT5, PAL2, GRE3, ARO9, YHR138C, MDM31, POT1, GUT2, OM45, VHS2, SDP1, XBP1, AIM19,
BCY1, GTT1, YPS6, FMP33, ROQ1, HUL4, ANB1, YJR096W, VPS70, PIR3, YKL162C, MYO3, MBR1, YKL091C, CUE2, SRX1, YKL031W, PAN3, FMP46, GLG1, GPT2, ECM4, ADE16, XYL2, BOS1,
EMP46, GAL2, REX3, TML25, GID11, SHH4, YLR177W, SYM1, YLR252W, BOP2, DCS1, CMG1, ATG39, YLR338W, ORM2, CAR2, MSC1, DAK1, CAT2, GLO1, RSF1, ISF1, YMR090W, PGM2, SPG4,
YIM1, ALD3, PAI3, SIP18, YMR196W, GAD1, URA10, SNO4, PAU19, GOR1, YNL234W, NNR1, YNL195C, YNL194C, EAF7, YNL115C, LAP2, HEF3, YNR014W, ABZ1, MCH4, PHM7, SDH5, DDR2, CIN5,
TFC7, PNS1, DCS2, GAC1, GSP2, YOR186W, MCP1, HES1, YOR289W, YOR292C, ALD4, ERR1, PAU21, PAU22, ERR2, HSP32, PLC1, USV1, GRE1, FMP40, UIP4, ULA1, YPR015C, CSR2, ASA1,
YPR127W, TAZ1, GPH1, GDB1, NTG1, PAU7, SSA3, PRX1, RRT1, GAL7, GAL10, GAL1, EDS1, ZTA1, HSP26, SDH9, GYP6, GIP2
